IGHG1-IGKC complex
Homo sapiens, CORUM

IgG is the predominant antibody heavy chain isotype found in the body. The four IgG subclasses were numbered in reference to the rank order (IgG1(IGHG1) > IgG2 > IgG3 > IgG4) of the serum levels of these antibodies in the blood of healthy subjects (PMID: 20176268).

Synonyms: IgG1 - Ig kappa immunoglobulin complex, constant regions
Functions: complement activation, classical pathway; antibacterial humoral response
Drugs: Imlifidase (IdeS) is a streptococcal cysteine protease that cleaves IgG antibodies into F(ab’)2 and Fc fragments with a high degree of specificity. In healthy human subjects, it was shown that imlifidase cleaved the entire plasma IgG-pool only minutes after dosing (PMID: 26177518).
Cell line: in vitro
Purification: x-ray crystallography
Reference: PMID 12552112

Subunits (2):
- IGHG1 (immunoglobulin heavy constant gamma 1 (G1m marker)): Immunoglobulin heavy constant gamma 1; 2 copies
- IGKC (immunoglobulin kappa constant): Immunoglobulin kappa constant; 2 copies
